Data on one enzyme class from the literature (BRENDA) (part 5 of 7)
Natural substrates and products in Euglena gracilis: acyl-CoA + H2O -> CoA + a carboxylate [Larson 1985]; hexadecanoyl-CoA + H2O -> CoA + hexadecanoate [Larson 1985]
Substrates and products in Euglena gracilis: acyl-CoA + H2O -> CoA + a carboxylate (broad specificity for medium-chain to long-chain acyl-CoA) [Larson 1985]; decanoyl-CoA + H2O -> CoA + decanoate [Larson 1985]; dodecanoyl-CoA + H2O -> CoA + dodecanoate (i.e. lauroyl-CoA) [Larson 1985]; hexanoyl-CoA + H2O -> CoA + hexanoate (poor substrate) [Larson 1985]; n-butyryl-CoA + H2O -> CoA + n-butanoate (poor substrate) [Larson 1985]; octadecanoyl-CoA + H2O -> CoA + octadecanoate (preferred substrate) [Larson 1985]; octadecanoyl-CoA + H2O -> CoA + octadecanoate (i.e. stearoyl-CoA) [Larson 1985]; octanoyl-CoA + H2O -> CoA + octanoate [Larson 1985]; tetradecanoyl-CoA + H2O -> CoA + tetradecanoate (best substrate) [Larson 1985]; tetradecanoyl-CoA + H2O -> CoA + tetradecanoate (i.e. myristoyl-CoA) [Larson 1985]
Activators (+) in Euglena gracilis: bovine serum albumin (activation) [Larson 1985]; bovine serum albumin (effect of stimulation increases as chain-length increases up to C-12 and decreases progressively as chain-length increases beyond C-12, inhibitory with octadecanoyl-CoA as substrate) [Larson 1985]; hexadecanol (activation, only with acyl-CoA of more than C-8 as substrates) [Larson 1985]; Tetradecanol (activation, only with acyl-CoA of more than C-8 as substrates) [Larson 1985]; Triton X-100 (activation, 0.005%, dodecanoyl-CoA as substrate) [Larson 1985]
Inhibitors (-) in Euglena gracilis: bovine serum albumin (octadecanoyl-CoA as substrate, stimulates with C-6 to C-12 CoA as substrates) [Larson 1985]; diethyldicarbonate (hydroxylamine reverses) [Larson 1985]; diisopropylfluorophosphate [Larson 1985]; dodecanoyl-CoA (substrate inhibition) [Larson 1985]; no inhibition by NEM [Larson 1985]; O,O-Diethyl-O-(2,4,5-trichlorophenyl)-phosphate [Larson 1985]; O,O-Diethyl-O-(3,5,6-trichloro-2-pyridyl)-phosphate [Larson 1985]; O,O-diethyl-O-(3,5,6-trichloro-2-pyridyl)-phosphorothionate (i.e. Chloropyrifos) [Larson 1985]; O,O-Dimethyl-O-(2,4,5-trichloro-1-phenyl)-phosphate [Larson 1985]; O,O-Dimethyl-O-(3,5,6-trichloro-2-pyridyl)-phosphate (i.e. Fospirate) [Larson 1985]; p-hydroxymercuribenzoate (weak inhibition) [Larson 1985]; tetradecanoyl-CoA (substrate inhibition) [Larson 1985]
KM in Euglena gracilis: effect of pH on kinetic data [Larson 1985]; 0.014 mM for dodecanoyl-CoA (pH 7.0, 30°C) [Larson 1985]; 0.017 mM for hexadecanoyl-CoA (pH 7.0, 30°C) [Larson 1985]; 0.024 mM for tetradecanoyl-CoA (pH 7.0, 30°C) [Larson 1985]; 0.027 mM for decanoyl-CoA (pH 7.0, 30°C) [Larson 1985]; 0.034 mM for octadecanoyl-CoA (pH 7.0, 30°C) [Larson 1985]; 0.043 mM for octanoyl-CoA (pH 7.0, 30°C) [Larson 1985]; 0.077 mM for hexanoyl-CoA (pH 7.0, 30°C) [Larson 1985]
Specific activity in Euglena gracilis: 9.5 µmol/min/mg (purified enzyme, lauroyl-CoA as substrate) [Larson 1985]
Localisation in Euglena gracilis: cytosol [Larson 1985]
Subunits in Euglena gracilis: monomer (1 * 37000, SDS-PAGE) [Larson 1985]
Molecular weight in Euglena gracilis: 37000 Da (gel filtration) [Larson 1985]
pH optimum in Euglena gracilis: pH-optimum depends on chain-length of acyl-CoA substrate [Larson 1985]; 4.5 (hexanoyl-CoA or octanoyl-CoA as substrate) [Larson 1985]; 5 (decanoyl-CoA as substrate) [Larson 1985]; 5.5 (dodecanoyl-CoA as substrate) [Larson 1985]; 6-6.5 (tetradecanoyl-CoA as substrate) [Larson 1985]; 6.5 (hexadecanoyl-CoA as substrate) [Larson 1985]; 7 (octadecanoyl-CoA as substrate) [Larson 1985]
pH range in Euglena gracilis: 4.5-7 (about 75% of maximal activity at pH 4.5 and about half-maximal activity at pH 7.0, dodecanoyl-CoA as substrate) [Larson 1985]; 6.2-8 (about half-maximal activity at pH 6.2 and pH 8.0, octadecanoyl-CoA as substrate) [Larson 1985]
Temperature optimum in Euglena gracilis: 30 °C (assay at) [Larson 1985]
pH stability in Euglena gracilis: enzyme is unstable to low pH [Larson 1985]
Purification in Euglena gracilis: 678fold [Larson 1985]
Reaction and mechanism in Arabidopsis thaliana: an acyl-CoA + H2O = CoA + a carboxylate (catalytic triad D337-Q409-S359) [Tilton 2004]
Natural substrates and products in Arabidopsis thaliana: acyl-CoA + H2O -> CoA + a carboxylate (enzyme is not linked to fatty acid oxidation) [Tilton 2004]; acyl-CoA + H2O -> CoA + a carboxylate [Tilton 2000]
Substrates and products in Arabidopsis thaliana: acyl-CoA + H2O -> CoA + a carboxylate (prefers unsaturated acyl-CoA) [Tilton 2004]; acyl-CoA + H2O -> CoA + a carboxylate (long-chain fatty-acyl-CoA) [Tilton 2004]; dodecanoyl-CoA + H2O -> CoA + dodecanoate (i.e. lauroyl-CoA) [Tilton 2004]; palmitoleoyl-CoA + H2O -> CoA + palmitoleoate (best substrate) [Tilton 2004]; hexadecanoyl-CoA + H2O -> CoA + hexadecanoate [Tilton 2000]; oleoyl-CoA + H2O -> CoA + oleate [Tilton 2000]; myristoyl-CoA + H2O -> CoA + myristate (lower activity with myristoyl-CoA compared to stearoyl-CoA) [De Marcos Lousa 2013]; stearoyl-CoA + H2O -> CoA + stearate [De Marcos Lousa 2013]
Activators (+) in Arabidopsis thaliana: ATP [De Marcos Lousa 2013]
Inhibitors (-) in Arabidopsis thaliana: acyl-CoA (e.g. lauroyl-CoA, at 0.005 mM, can be overcome by addition of bovine serum albumin or alpha-casein) [Tilton 2004]; CoASH (feedback inhibition of recombinant enzyme at concentrations above 0.1 mM) [Tilton 2004]; DTNB (above 0.3 mM) [Tilton 2004]
KM in Arabidopsis thaliana: kinetics [Tilton 2004]; 0.0058 mM for palmitoleoyl-CoA (pH 8.0) [Tilton 2004]; 0.018 mM for dodecanoyl-CoA (pH 8.0) [Tilton 2004]; 0.0015 mM for stearoyl-CoA (pH 8, temperature not specified in the publication) [De Marcos Lousa 2013]
kcat in Arabidopsis thaliana: 5.7 s-1 for stearoyl-CoA (pH 8, temperature not specified in the publication) [De Marcos Lousa 2013]
Specific activity in Arabidopsis thaliana: 21 µmol/min/mg (purified recombinant enzyme, substrate palmitoleoyl-CoA) [Tilton 2004]
Localisation in Arabidopsis thaliana: endoplasmic reticulum [Poupon 1999]; peroxisome (isozyme ACH2) [Tilton 2004]; endoplasmic reticulum (isozymes AtACH4 and AtACH5) [Tilton 2000]; peroxisome (isozymes AtACH1 and AtACH2) [Tilton 2000]; membrane [De Marcos Lousa 2013]
Source tissue in Arabidopsis thaliana: flower [Tilton 2004]; leaf (young) [Tilton 2004]; seedling [Tilton 2004]
Variants in Arabidopsis thaliana: a AtACH5 gene knock-out mutant shows no altered phenotype [Tilton 2000]; S810N (mutant is defective in fatty acid degradation in vivo, retains ATPase activity and has strongly reduced thioesterase activity) [De Marcos Lousa 2013]
Subunits in Arabidopsis thaliana: tetramer [Tilton 2004]
Molecular weight in Arabidopsis thaliana: 196000 Da (recombinant isozyme ACH2, analytical ultracentrifugation) [Tilton 2004]; 150000 Da (SDS-PAGE) [De Marcos Lousa 2013]
pH optimum in Arabidopsis thaliana: 8-9 [Tilton 2004]
Storage in Arabidopsis thaliana: 4°C, purified recombinant HIs-tagged enzyme, pH 6.0, no loss of activity after 3 days [Tilton 2004]; 4°C, purified recombinant HIs-tagged enzyme, pH 8.0, 90% remaining activity after 3 days [Tilton 2004]
Cloning in Arabidopsis thaliana: DNA sequence determination and analysis of isolated and commercial clone, overexpression of His-tagged isozyme ACH2 in Escherichia coli BL21(DE3) cells [Tilton 2004]; overexpression of isozymes AtACH5and AtACH2 in Escherichia coli , AtACH2 fused to maltose-binding protein [Tilton 2000]; recombinantly expressed in insect cells [De Marcos Lousa 2013]
Purification in Arabidopsis thaliana: recombinant His-tagged isozyme ACH2 from Escherichia coli [Tilton 2004]; partially, recombinant isozyme AtACH2 fused to maltose-binding protein from Escherichia coli [Tilton 2000]
Application in Arabidopsis thaliana: biotechnology (enzyme is involved in fatty acid biosynthesis and may be a good target for improvement of special oil production in transgenic plants) [Tilton 2000]
Natural substrates and products in Mycolicibacterium smegmatis: palmitoyl-CoA + H2O -> CoA + palmitate [Yabusaki 1981, Akao 1981]
Substrates and products in Mycolicibacterium smegmatis: dodecanoyl-CoA + H2O -> CoA + dodecanoate (i.e. lauroyl-CoA) [Yabusaki 1981, Akao 1981]; hexadecanoyl-CoA + H2O -> CoA + hexadecanoate (best substrate) [Yabusaki 1981]; hexadecanoyl-CoA + H2O -> CoA + hexadecanoate (i.e. palmitoyl-CoA) [Yabusaki 1981, Akao 1981]; octadecanoyl-CoA + H2O -> CoA + octadecanoate (i.e. stearoyl-CoA) [Yabusaki 1981, Akao 1981]; acyl-CoA + H2O -> CoA + a carboxylate (long-chain fatty-acyl-CoA) [Akao 1981]; arachidonoyl-CoA + H2O -> CoA + arachidonate [Akao 1981]; eicosanoyl-CoA + H2O -> CoA + eicosanoate [Akao 1981]; monoolein + H2O -> oleate + glycerol [Akao 1981]; oleoyl-CoA + H2O -> CoA + oleate [Akao 1981]; tetradecanoyl-CoA + H2O -> CoA + tetradecanoate (i.e. myristoyl-CoA) [Akao 1981]
Inhibitors (-) in Mycolicibacterium smegmatis: 3-O-methylmannose polysaccharide [Yabusaki 1981]; 6-O-methylglucose polysaccharide [Yabusaki 1981]; Ca2+ [Akao 1981]; diisopropylfluorophosphate (1 mM inhibits activity completely) [Akao 1981]; Mg2+ [Akao 1981]; papain [Akao 1981]; SDS [Akao 1981]; Triton X-100 [Akao 1981]; Trypsin [Akao 1981]
KM in Mycolicibacterium smegmatis: 0.00013-0.006 mM for fatty-acyl-CoA thioester [Yabusaki 1981]; 0.005 mM for hexadecanoyl-CoA (micellar) [Yabusaki 1981]; 0.009 mM for hexadecanoyl-CoA [Yabusaki 1981]; 0.077 mM for CoA [Yabusaki 1981]; 0.107 mM for CoA [Yabusaki 1981]; 0.0004 mM for eicosanoyl-CoA [Akao 1981]; 0.005 mM for oleoyl-CoA [Akao 1981]; 0.0062 mM for hexadecanoyl-CoA [Akao 1981]; 0.0066 mM for tetradecanoyl-CoA [Akao 1981]; 0.0077 mM for dodecanoyl-CoA [Akao 1981]; 0.047 mM for hexadecanoyl-CoA [Akao 1981]
Specific activity in Mycolicibacterium smegmatis: 230 µmol/min/mg [Yabusaki 1981]; 219 µmol/min/mg [Akao 1981]
Subunits in Mycolicibacterium smegmatis: x * 40000, SDS-PAGE [Yabusaki 1981]; dimer (2 * 20000, gel electrophoresis) [Yabusaki 1981]; x * 42000, SDS-PAGE [Akao 1981]
Molecular weight in Mycolicibacterium smegmatis: 20000 Da (2 * 20000, gel electrophoresis) [Yabusaki 1981]; 40000 Da (x * 40000, SDS-PAGE) [Yabusaki 1981]; 40000 Da (gel filtration) [Akao 1981]; 42000 Da (x * 42000, SDS-PAGE) [Akao 1981]
pH optimum in Mycolicibacterium smegmatis: 8 [Yabusaki 1981]; 8-9 [Akao 1981]
Thermal stability in Mycolicibacterium smegmatis: 37 °C [Akao 1981]
Stability in Mycolicibacterium smegmatis: ovalbumin stabilizes [Yabusaki 1981]
Storage in Mycolicibacterium smegmatis: 4°C in the presence of 10-20% glycerol [Yabusaki 1981]
Purification in Mycolicibacterium smegmatis: 8000fold [Yabusaki 1981]
Substrates and products in Alcaligenes faecalis: cis-vaccenoyl-CoA + H2O -> CoA + cis-vaccenic acid [Shahi 2006]; lauroyl-CoA + H2O -> CoA + lauric acid [Shahi 2006]; long-chain acyl-CoAs are better substrates for thioesterase than p-nitrophenyl esters [Shahi 2006]; myristoleoyl-CoA + H2O -> CoA + myristoleic acid [Shahi 2006]; myristoyl-CoA + H2O -> CoA + myristic acid [Shahi 2006]; p-nitrophenyl acetate + H2O -> p-nitrophenol + acetate (30.14% of the activity with p-nitrophenyl propanoate) [Shahi 2006]; p-nitrophenyl butanoate + H2O -> p-nitrophenol + butanoate (51% of the activity with p-nitrophenyl propanoate) [Shahi 2006]; p-nitrophenyl dodecanoate + H2O -> p-nitrophenol + dodecanoate (8.7% of the activity with p-nitrophenyl propanoate) [Shahi 2006]; p-nitrophenyl hexanoate + H2O -> p-nitrophenol + hexanoate (33% of the activity with p-nitrophenyl propanoate) [Shahi 2006]; p-nitrophenyl propanoate + H2O -> p-nitrophenol + propanoate [Shahi 2006]; palmitoleoyl-CoA + H2O -> CoA + palmitoleic acid [Shahi 2006]; palmitoyl-CoA + H2O -> CoA + palmitic acid [Shahi 2006]; stearoyl-CoA + H2O -> CoA + stearate [Shahi 2006]
Inhibitors (-) in Alcaligenes faecalis: diethyl dicarbonate (1 mM, complete inhibition) [Shahi 2006]; dimethyl (2-hydroxy-5-nitrobenzyl) sulfonium bromide (1 mM, 11% inhibition) [Shahi 2006]; dithiothreitol (1 mM, 20% inhibition) [Shahi 2006]; N-bromosuccinimide (1 mM, complete inhibition) [Shahi 2006]; p-chloromercuribenzoate (1 mM, 12% inhibition) [Shahi 2006]; picrylsulfonic acid (1 mM, 11% inhibition) [Shahi 2006]
KM in Alcaligenes faecalis: 0.00266 mM for myristoyl-CoA (37°C, pH 7.6) [Shahi 2006]; 0.00284 mM for cis-vaccenoyl-CoA (37°C, pH 7.6) [Shahi 2006]; 0.00339 mM for myristoleoyl-CoA (37°C, pH 7.6) [Shahi 2006]; 0.00348 mM for lauroyl-CoA (37°C, pH 7.6) [Shahi 2006]; 0.00359 mM for stearoyl-CoA (37°C, pH 7.6) [Shahi 2006]; 0.00385 mM for palmitoyl-CoA (20°C, pH 7.6) [Shahi 2006]; 0.0039 mM for palmitoleoyl-CoA (37°C, pH 7.6) [Shahi 2006]; 0.00411 mM for palmitoyl-CoA (37°C, pH 7.6) [Shahi 2006]; 0.00551 mM for cis-vaccenoyl-CoA (20°C, pH 7.6) [Shahi 2006]; 0.0072 mM for palmitoleoyl-CoA (20°C, pH 7.6) [Shahi 2006]
Localisation in Alcaligenes faecalis: cell surface (exclusively associated with) [Shahi 2006]
Subunits in Alcaligenes faecalis: dimer (2 * 22000) [Shahi 2006]
Molecular weight in Alcaligenes faecalis: 22000 Da (2 * 22000) [Shahi 2006]
pH optimum in Alcaligenes faecalis: 10.5 [Shahi 2006]
pH range in Alcaligenes faecalis: 6-8 (pH 6: about 40% of maximal activity, pH 6.5-8: about 80% of maximal activity) [Shahi 2006]
Temperature optimum in Alcaligenes faecalis: 65 °C [Shahi 2006]
Temperature range in Alcaligenes faecalis: 25-75 °C (25°C: about 65% of maximal activity, 75°C: about 60% of maximal activity) [Shahi 2006]
pH stability in Alcaligenes faecalis: 5.5 (30°C, 20 h, no loss of activity) [Shahi 2006]; 7 (30°C, 20 h, about 20% loss of activity) [Shahi 2006]; 8 (30°C, 20 h, about 30% loss of activity) [Shahi 2006]; 9 (30°C, 20 h, about 45% loss of activity) [Shahi 2006]; 10 (30°C, 20 h, about 75% loss of activity) [Shahi 2006]
Thermal stability in Alcaligenes faecalis: 50 °C (3 h, no loss of activity) [Shahi 2006]; 60 °C (3 h, about 5% loss of activity) [Shahi 2006]; 70 °C (3 h, about 30% loss of activity) [Shahi 2006]; 80 °C (3 h, complete loss of activity) [Shahi 2006]
Reaction and mechanism in Buckleyzyma aurantiaca: an acyl-CoA + H2O = CoA + a carboxylate (active site serine residue) [Sabri 2001]
Natural substrates and products in Buckleyzyma aurantiaca: extreme accumulation, 28fold increased compared to 0°C, of myristoyl-CoA in cells at nonpermissive temperature close to 20°C, causing growth arrest [Sabri 2001]; tetradecanoyl-CoA + H2O -> CoA + tetradecanoate [Sabri 2001]
Substrates and products in Buckleyzyma aurantiaca: acyl-CoA + H2O -> CoA + a carboxylate [Sabri 2001]; decanoyl-CoA + H2O -> CoA + decanoate [Sabri 2001]; hexadecanoyl-CoA + H2O -> CoA + hexadecanoate (i.e. palmitoyl-CoA) [Sabri 2001]; octadecanoyl-CoA + H2O -> CoA + octadecanoate (i.e. stearoyl-CoA) [Sabri 2001]; octanoyl-CoA + H2O -> CoA + octanoate [Sabri 2001]; palmitoleoyl-CoA + H2O -> CoA + palmitoleoate [Sabri 2001]; tetradecanoyl-CoA + H2O -> CoA + tetradecanoate (specific for) [Sabri 2001]; tetradecanoyl-CoA + H2O -> CoA + tetradecanoate (best substrate) [Sabri 2001]; tetradecanoyl-CoA + H2O -> CoA + tetradecanoate (i.e. myristoyl-CoA) [Sabri 2001]
Inhibitors (-) in Buckleyzyma aurantiaca: diisopropylfluorophosphate (complete inhibition) [Sabri 2001]
KM in Buckleyzyma aurantiaca: Km at different temperatures [Sabri 2001]; 0.018 mM for tetradecanoyl-CoA (pH 7.4, 25°C) [Sabri 2001]; 0.023 mM for hexadecanoyl-CoA (pH 7.4, 25°C) [Sabri 2001]; 0.024 mM for octadecanoyl-CoA (pH 7.4, 25°C) [Sabri 2001]; 0.058 mM for palmitoleoyl-CoA (pH 7.4, 25°C) [Sabri 2001]; 0.067 mM for decanoyl-CoA (pH 7.4, 25°C) [Sabri 2001]; 0.118 mM for octanoyl-CoA (pH 7.4, 25°C) [Sabri 2001]
kcat in Buckleyzyma aurantiaca: 106 s-1 for palmitoleoyl-CoA (pH 7.4, 25°C) [Sabri 2001]; 121 s-1 for stearoyl-CoA (pH 7.4, 25°C) [Sabri 2001]; 136 s-1 for decanoyl-CoA (pH 7.4, 25°C) [Sabri 2001]; 153 s-1 for palmitoyl-CoA (pH 7.4, 25°C) [Sabri 2001]; 159 s-1 for octanoyl-CoA (pH 7.4, 25°C) [Sabri 2001]; 183 s-1 for myristoyl-CoA (pH 7.4, 25°C) [Sabri 2001]
Specific activity in Buckleyzyma aurantiaca: 108 µmol/min/mg (purified enzyme, substrate myristoyl-CoA) [Sabri 2001]
Post-translational modification in Buckleyzyma aurantiaca: glycoprotein (highly glycosylated, 19% of the molecular weight is due to carbohydrates) [Sabri 2001]
Subunits in Buckleyzyma aurantiaca: monomer (1 * 80000, SDS-PAGE) [Sabri 2001]
Molecular weight in Buckleyzyma aurantiaca: 80000 Da (1 * 80000, SDS-PAGE) [Sabri 2001]; 85000 Da (gel filtration) [Sabri 2001]
pH optimum in Buckleyzyma aurantiaca: 8 [Sabri 2001]
pH range in Buckleyzyma aurantiaca: 5-10 (active and stable) [Sabri 2001]
Temperature optimum in Buckleyzyma aurantiaca: 45 °C [Sabri 2001]
Temperature range in Buckleyzyma aurantiaca: organism is unable to grow at temperatures close to 20°C or above [Sabri 2001]
pI in Buckleyzyma aurantiaca: 4.4 [Sabri 2001]
Thermal stability in Buckleyzyma aurantiaca: 40 °C (60 min, pH 7.0, 82% remaining activity) [Sabri 2001]; 50 °C (60 min, pH 7.0, 52% remaining activity) [Sabri 2001]; 60 °C (60 min, pH 7.0, 3% remaining activity) [Sabri 2001]
Purification in Buckleyzyma aurantiaca: 351fold [Sabri 2001]
Substrates and products in Streptomyces chartreusis: acetyl-CoA + H2O -> CoA + acetate (23% activity compared to cezomycin-CoA) [Wu 2018]; benzoyl-CoA + H2O -> CoA + benzoate (16% activity compared to cezomycin-CoA) [Wu 2018]; butyryl-CoA + H2O -> CoA + butyrate (24% activity compared to cezomycin-CoA) [Wu 2018]; cezomycin-CoA + H2O -> CoA + cezomycin (100% activity) [Wu 2018]; malonyl-CoA + H2O -> CoA + malonate (20% activity compared to cezomycin-CoA) [Wu 2018]; no activity with 3-S-N-acetylcysteamine. The enzyme is not involved in the release of calcimycin from the polyketide megasynthase [Wu 2018]; palmitoyl-CoA + H2O -> CoA + palmitate (1% activity compared to cezomycin-CoA) [Wu 2018]
Metals and ions in Streptomyces chartreusis: not influenced by Zn2+ [Wu 2018]
Inhibitors (-) in Streptomyces chartreusis: Ca2+ [Wu 2018]; Fe2+ (almost complete inhibition at 1 mM) [Wu 2018]; Mg2+ [Wu 2018]; Mn2+ (almost complete inhibition at 10 mM) [Wu 2018]
KM in Streptomyces chartreusis: 0.141 mM for palmitoyl-CoA (at pH 7.5 and 30°C) [Wu 2018]; 0.188 mM for malonyl-CoA (at pH 7.5 and 30°C) [Wu 2018]; 0.19 mM for butyryl-CoA (at pH 7.5 and 30°C) [Wu 2018]; 0.2 mM for acetyl-CoA (at pH 7.5 and 30°C) [Wu 2018]; 0.216 mM for benzoyl-CoA (at pH 7.5 and 30°C) [Wu 2018]; 0.67 mM for cezomycin-CoA (at pH 7.5 and 30°C) [Wu 2018]
kcat in Streptomyces chartreusis: 0.0009 s-1 for palmitoyl-CoA (at pH 7.5 and 30°C) [Wu 2018]; 0.015 s-1 for benzoyl-CoA (at pH 7.5 and 30°C) [Wu 2018]; 0.017 s-1 for malonyl-CoA (at pH 7.5 and 30°C) [Wu 2018]; 0.021 s-1 for acetyl-CoA (at pH 7.5 and 30°C) [Wu 2018]; 0.021 s-1 for butyryl-CoA (at pH 7.5 and 30°C) [Wu 2018]; 0.3 s-1 for cezomycin-CoA (at pH 7.5 and 30°C) [Wu 2018]
kcat/KM in Streptomyces chartreusis: 0.0062 mM-1 s-1 for palmitoyl-CoA (at pH 7.5 and 30°C) [Wu 2018]; 0.011 mM-1 s-1 for butyryl-CoA (at pH 7.5 and 30°C) [Wu 2018]; 0.071 mM-1 s-1 for benzoyl-CoA (at pH 7.5 and 30°C) [Wu 2018]; 0.09 mM-1 s-1 for malonyl-CoA (at pH 7.5 and 30°C) [Wu 2018]; 0.105 mM-1 s-1 for acetyl-CoA (at pH 7.5 and 30°C) [Wu 2018]; 0.442 mM-1 s-1 for cezomycin-CoA (at pH 7.5 and 30°C) [Wu 2018]
Function in Streptomyces chartreusis: metabolism (the enzyme prevents the accumulation of cezomycin-CoA when intracellular nitrogen is limited) [Wu 2018]
Subunits in Streptomyces chartreusis: x * 27900, SDS-PAGE [Wu 2018]
Purification in Streptomyces chartreusis: Ni-NTA column chromatography and HisTrap column chromatography [Wu 2018]
Natural substrates and products in Saccharomyces cerevisiae: acyl-CoA + H2O -> CoA + a carboxylate (involved in fatty acid metabolism) [Jones 1999]; 8-methyl-nonanoyl-CoA + H2O -> 8-methylnonanoate + CoA [Maeda 2006]; acetyl-CoA + H2O -> acetate + CoA [Maeda 2006]; acyl-CoA + H2O -> CoA + a carboxylate (the enzyme is required for efficient degradation of short straight chain and branched chain fatty acids) [Maeda 2006]; butanoyl-CoA + H2O -> butanoate + CoA (highest specific activity of the substrates tested) [Maeda 2006]; decanoyl-CoA + H2O -> decanoate + CoA [Maeda 2006]; dodecanoyl-CoA + H2O -> dodecanoate + CoA [Maeda 2006]; nonanoyl-CoA + H2O -> nonanoate + CoA [Maeda 2006]; octanoyl-CoA + H2O -> octanoate + CoA [Maeda 2006]; oleoyl-CoA + H2O -> oleate + CoA [Maeda 2006]
Substrates and products in Saccharomyces cerevisiae: decanoyl-CoA + H2O -> CoA + decanoate [Jones 1999]
Activators (+) in Saccharomyces cerevisiae: oleate (induces enzyme expression in peroxisomes) [Jones 1999]
Inhibitors (-) in Saccharomyces cerevisiae: CoASH (IC50: 0.03 mM) [Maeda 2006]
IC50 in Saccharomyces cerevisiae: 0.03 mM for CoASH (IC50: 0.03 mM) [Maeda 2006]
KM in Saccharomyces cerevisiae: 0.0059 mM for oleoyl-CoA (pH 8.0) [Maeda 2006]; 0.0104 mM for dodecanoyl-CoA (pH 8.0) [Maeda 2006]; 0.0175 mM for octanoyl-CoA (pH 8.0) [Maeda 2006]; 0.019 mM for 8-methylnonanoyl-CoA (pH 8.0) [Maeda 2006]; 0.0218 mM for nonanoyl-CoA (pH 8.0) [Maeda 2006]; 0.0271 mM for decanoyl-CoA (pH 8.0) [Maeda 2006]; 0.0352 mM for butanoyl-CoA (pH 8.0) [Maeda 2006]; 0.0764 mM for acetyl-CoA (pH 8.0) [Maeda 2006]
Localisation in Saccharomyces cerevisiae: peroxisome [Jones 1999, Maeda 2006]
Subunits in Saccharomyces cerevisiae: x * 43400, SDS-PAGE [Maeda 2006]
Molecular weight in Saccharomyces cerevisiae: 43400 Da (x * 43400, SDS-PAGE) [Maeda 2006]
pH optimum in Saccharomyces cerevisiae: 8 (assay at) [Jones 1999]; 8 (activity with octanoyl-CoA) [Maeda 2006]
pH range in Saccharomyces cerevisiae: 7-8.3 (pH 7.0: about 30% of maximal activity, pH 8.3: about 65% of maximal activity, activity with octanoyl-CoA) [Maeda 2006]
Temperature optimum in Saccharomyces cerevisiae: 30 °C (assay at) [Jones 1999]
Cloning in Saccharomyces cerevisiae: gene YJR019C, DNA sequence determination and analysis, subcloning in Escherichia coli, expression fused to maltose-binding-protein in Escherichia coli strain DH10B [Jones 1999]
Purification in Saccharomyces cerevisiae: recombinant [Maeda 2006]
Natural substrates and products in Oryctolagus cuniculus: palmitoyl-CoA + H2O -> CoA + palmitate [Gross 1984, Yamada 1996]
Substrates and products in Oryctolagus cuniculus: acyl-CoA + H2O -> CoA + a carboxylate [Estrada 1984, Poupon 1999, Perez-Gil 1990]; hexadecanoyl-CoA + H2O -> CoA + hexadecanoate (i.e. palmitoyl-CoA) [Gross 1984, Yamada 1996]; n-butyryl-CoA + H2O -> CoA + n-butanoate [Gross 1984]; oleoyl-CoA + H2O -> CoA + oleate [Gross 1984, Yamada 1996]; arachidonoyl-CoA + H2O -> CoA + arachidonate (i.e. all-cis-5,8,11,14-eicosatetranoate) [Sakuma 1999]
Metals and ions in Oryctolagus cuniculus: Mg2+ [Gross 1984]
Inhibitors (-) in Oryctolagus cuniculus: Ca2+ [Gross 1984, Yamada 1996]; L-palmitoyl carnitine (competitively inhibits at 0.02-04 mM) [Gross 1984]; 13-hydroperoxyoctadecadienoic acid (only the mitochondrial enzyme form is inhibited, not the cytosolic one) [Sakuma 1999]
Specific activity in Oryctolagus cuniculus: 1.8 µmol/min/mg [Gross 1984]; 0.15 µmol/min/mg (mitochondrial enzyme form, substrate arachidonoyl-CoA) [Sakuma 1999]
Localisation in Oryctolagus cuniculus: microsome [Estrada 1984]; mitochondrion [Gross 1984, Poupon 1999, Sakuma 1999]; cytosol [Poupon 1999, Yamada 1996, Sakuma 1999]
Source tissue in Oryctolagus cuniculus: lung [Estrada 1984, Perez-Gil 1990]; heart [Gross 1984]; myocardium [Gross 1984]; brain [Poupon 1999, Yamada 1996]; kidney (medulla) [Sakuma 1999]
Subunits in Oryctolagus cuniculus: tetramer (4 * 43000, SDS-PAGE) [Gross 1984]
Molecular weight in Oryctolagus cuniculus: 43000 Da (4 * 43000, SDS-PAGE) [Gross 1984]; 170000 Da (gel filtration) [Gross 1984]
pH optimum in Oryctolagus cuniculus: 8 [Gross 1984]; 8 (assay at) [Poupon 1999, Sakuma 1999]
Temperature optimum in Oryctolagus cuniculus: 37 °C (assay at) [Sakuma 1999]
Purification in Oryctolagus cuniculus: 705fold [Gross 1984]
Natural substrates and products in Anas platyrhynchos: acyl-CoA + H2O -> CoA + a carboxylate [Cheesbrough 1985]
Substrates and products in Anas platyrhynchos: acyl-CoA + H2O -> CoA + a carboxylate (broad specificity for medium-chain to long-chain acyl-CoA) [Cheesbrough 1985]; decanoyl-CoA + H2O -> CoA + decanoate [Cheesbrough 1985]; dodecanoyl-CoA + H2O -> CoA + dodecanoate (i.e. lauroyl-CoA) [Cheesbrough 1985]; substrate specificity alters with pH [Cheesbrough 1985]; octanoyl-CoA + H2O -> CoA + octanoate [Cheesbrough 1985]; tetradecanoyl-CoA + H2O -> CoA + tetradecanoate (i.e. myristoyl-CoA) [Cheesbrough 1985]
Inhibitors (-) in Anas platyrhynchos: 1-ethyl-3-(3-dimethylaminopropyl)carbodiimide (23% inhibition at 10 mM) [Cheesbrough 1985]; diethyldicarbonate (95% inhibition at 2 mM) [Cheesbrough 1985]; diisopropylfluorophosphate (94% inhibition at 5 mM, maximal inhibition) [Cheesbrough 1985]; p-hydroxymercuribenzoate (99% inhibition at 0.1 mM) [Cheesbrough 1985]; PMSF (96% inhibition at 1 mM) [Cheesbrough 1985]
Specific activity in Anas platyrhynchos: 45.4 µmol/min/mg (partially purified enzyme) [Cheesbrough 1985]
Localisation in Anas platyrhynchos: cytosol [Cheesbrough 1985]
Source tissue in Anas platyrhynchos: uropygial gland [Cheesbrough 1985]
Subunits in Anas platyrhynchos: monomer (1 * 55800-59400, 4 isoforms, SDS-PAGE) [Cheesbrough 1985]
Molecular weight in Anas platyrhynchos: 56300 Da (gel filtration) [Cheesbrough 1985]
pH optimum in Anas platyrhynchos: 9.3 (dodecanoyl-CoA as substrate) [Cheesbrough 1985]
pH range in Anas platyrhynchos: 7.6-10 (about half-maximal activity at pH 7.6 and pH 10.0, dodecanoyl-CoA as substrate) [Cheesbrough 1985]
Temperature optimum in Anas platyrhynchos: 30 °C (assay at) [Cheesbrough 1985]
pI in Anas platyrhynchos: 4.4 (pH 4.4, 4.45, 4.7, 4.9: pIs of isoenzymes) [Cheesbrough 1985]; 4.45 (pH 4.4, 4.45, 4.7, 4.9: pIs of isoenzymes) [Cheesbrough 1985]; 4.7-4.8 (pH 4.4, 4.45, 4.7, 4.9: pIs of isoenzymes) [Cheesbrough 1985]; 4.9 (pH 4.4, 4.45, 4.7, 4.9: pIs of isoenzymes) [Cheesbrough 1985]
Stability in Anas platyrhynchos: no dithioerythritol or other mercaptam required to maintain activity [Cheesbrough 1985]
Storage in Anas platyrhynchos: -20°C, purified lyophilized, at least 6 months [Cheesbrough 1985]
Purification in Anas platyrhynchos: 184fold [Cheesbrough 1985]

Enzyme: EC 3.1.2.20: acyl-CoA hydrolase.
Protein in Euglena gracilis: Z, dark-grown [Larson 1985]
Protein in Arabidopsis thaliana: studied in [Poupon 1999, De Marcos Lousa 2013]; isozyme ACH2; Wassilewskija ecotype [Tilton 2004]; 2 families of acyl-CoA thioesterases due to their localization: 1. isozymes ACH1 and ACH2, 2. isozymes ACH4 and ACH5 [Tilton 2000]
Names used in Arabidopsis thaliana: acyl-CoA thioesterase [De Marcos Lousa 2013]; comatose [De Marcos Lousa 2013]; CTS [De Marcos Lousa 2013]
Protein in Mycolicibacterium smegmatis: studied in [Yabusaki 1981, Akao 1981]
Protein in Alcaligenes faecalis: studied in [Shahi 2006]
Names used in Alcaligenes faecalis: long-chain acyl-CoA thioesterase [Shahi 2006]
Protein in Buckleyzyma aurantiaca: psychrophilic antarctic yeast, strain A19 [Sabri 2001]
Protein in Streptomyces chartreusis: studied in [Wu 2018]
Names used in Streptomyces chartreusis: CalG [Wu 2018]
Protein in Saccharomyces cerevisiae: TES1 (P41903) (TES1 (P41903): should be renamed as PTE I; TES1 (P41903): gene YJR019C, expression is inducible by oleate) [Jones 1999]; studied in [Maeda 2006]
Names used in Saccharomyces cerevisiae: Pte1p [Maeda 2006]
Protein in Oryctolagus cuniculus: studied in [Estrada 1984, Gross 1984, Poupon 1999, Perez-Gil 1990]; Japanese white rabbit [Yamada 1996]; cytosolic and mitochondrial enzyme forms [Sakuma 1999]
Protein in Anas platyrhynchos: 4 isoforms of different pI and MW; Peking or mallard duck [Cheesbrough 1985]
Names used in Anas platyrhynchos: cf. EC 3.1.2.19 [Cheesbrough 1985]; immunologically not related with the thioesterase of fatty acid synthase or the acyl fatty acid synthase thioester hydrolase [Cheesbrough 1985]

References:
[Estrada 1984] Estrada, P.; Acebal, C.; Bauluz, C.; Casals, C.; Arche, R. Influence of temperature on stability and activity of lysolecithin acyltransferase and acyl-CoA hydrolase from rabbit lung (1984), Biochem. Int., 8, 339-346.
[Yabusaki 1981] Yabusaki, K.K.; Ballou, C.E. Long-chain fatty acyl-CoA thioesterase from Mycobacterium smegmatis (1981), Methods Enzymol., 71, 242-246.
[Akao 1981] Akao, T.; Kusaka, T.; Kobashi, K. Two esterases released from Mycobacterium smegmatis for the hydrolysis of long chain acyl-CoAs and Tween (1981), J. Biochem., 90, 1661-1669.
[Gross 1984] Gross, R.W. Purification and characterization of mitochondrial thioesterase from rabbit myocardium and its inhibition by palmitoyl carnitine (1984), Biochim. Biophys. Acta, 802, 197-202.
[Poupon 1999] Poupon, V.; Begue, B.; Gagnon, J.; Dautry-Varsat, A.; Cerf-Bensussan, N.; Benmerah, A. Molecular cloning and characterization of MT-ACT48, a novel mitochondrial acyl-CoA thioesterase (1999), J. Biol. Chem., 274, 19188-19194.
[Yamada 1996] Yamada, J.; Furihata, T.; Tamura, H.; Watanabe, T.; Suga, T. Long-chain acyl-CoA hydrolase from rat brain cytosol: purification, characterization, and immunohistochemical localization (1996), Arch. Biochem. Biophys., 326, 106-114.
[Larson 1985] Larson, J.D.; Kolattukudy, P.E. Isolation and characterization of an acyl-CoA thioesterase from dark-grown Euglena gracilis (1985), Arch. Biochem. Biophys., 237, 27-37.
[Cheesbrough 1985] Cheesbrough, T.M.; Kolattukudy, P.E. Purification and characterization of a fatty acyl-CoA hydrolase from the uropygial glands of Peking ducks (Anas domesticus) (1985), Arch. Biochem. Biophys., 237, 208-216.
[Perez-Gil 1990] Perez-Gil, J.; Estrada, P.; Acebal, C.; Arche, R. Effect of albumin on acyl-CoA:lysolecithin acyltransferase, lysolecithin:lysolecithin acyltransferase and acyl-CoA hydrolase from rabbit lung (1990), Mol. Cell. Biol., 94, 167-173.
[Sakuma 1999] Sakuma, S.; Fujimoto, Y.; Yoshimura, M.; Saeki, K.; Mukai, A.; Akimoto, M.; Fujita, T. Effect of 13-hydroperoxyoctadecadienoic acid on the supply of arachidonic acid for prostaglandin synthesis from arachidonoyl-CoA mediated by the cytosolic or microsomal acyl-CoA hydrolase in rabbit kidney medulla (1999), IUBMB Life, 48, 539-542.
[Jones 1999] Jones, J.M.; Nau, K.; Geraghty, M.T.; Erdmann, R.; Gould, S.J. Identification of peroxisomal acyl-CoA thioesterases in yeast and humans (1999), J. Biol. Chem., 274, 9216-9223.
[Tilton 2004] Tilton, G.B.; Shockey, J.M.; Browse, J. Biochemical and molecular characterization of ACH2, an acyl-CoA thioesterase from arabidopsis thaliana (2004), J. Biol. Chem., 279, 7487-7494.
[Tilton 2000] Tilton, G.; Shockey, J.; Browse, J. Two families of acyl-CoA thioesterases in Arabidopsis (2000), Biochem. Soc. Trans., 28, 946-947.
[Sabri 2001] Sabri, A.; Bare, G.; Jacques, P.; Jabrane, A.; Ongena, M.; Van Heugen, J.C.; Devreese, B.; Thonart, P. Influence of moderate temperatures on myristoyl-CoA metabolism and acyl-CoA thioesterase activity in the psychrophilic antarctic yeast Rhodotorula aurantiaca (2001), J. Biol. Chem., 276, 12691-12696.
[Maeda 2006] Maeda, I.; Delessert, S.; Hasegawa, S.; Seto, Y.; Zuber, S.; Poirier, Y. The peroxisomal acyl-CoA thioesterase Pte1p from Saccharomyces cerevisiae is required for efficient degradation of short straight chain and branched chain fatty acids (2006), J. Biol. Chem., 281, 11729-11735.
[Shahi 2006] Shahi, P.; Kumar, I.; Sharma, R.; Sanger, S.; Jolly, R.S. Characterization of a novel long-chain acyl-CoA thioesterase from Alcaligenes faecalis (2006), FEBS J., 273, 2374-2387.
[De Marcos Lousa 2013] De Marcos Lousa, C.; van Roermund, C.W.; Postis, V.L.; Dietrich, D.; Kerr, I.D.; Wanders, R.J.; Baldwin, S.A.; Baker, A.; Theodoulou, F.L. Intrinsic acyl-CoA thioesterase activity of a peroxisomal ATP binding cassette transporter is required for transport and metabolism of fatty acids (2013), Proc. Natl. Acad. Sci. USA, 110, 1279-1284.
[Wu 2018] Wu, H.; Liang, J.; Gou, L.; Wu, Q.; Liang, W.J.; Zhou, X.; Bruce, I.J.; Deng, Z.; Wang, Z. Recycling of overactivated acyls by a type II thioesterase during calcimycin biosynthesis in Streptomyces chartreusis NRRL 3882 (2018), Appl. Environ. Microbiol., 84, e00587-18 .